Isocitrate dehydrogenase [NADP], mitochondrial (gene IDH2, UniProt P48735, HMDBP00896, locus 15q26.1); also called ICD-M, IDH, IDP, NADP(+)-specific ICDH, Oxalosuccinate decarboxylase

Organism: Homo sapiens
EC: 1.1.1.42, 1.1.1.-
Location: Mitochondrion
General function: Involved in magnesium ion binding
Specific function: Plays a role in intermediary metabolism and energy production. It may tightly associate or interact with the pyruvate dehydrogenase complex.
Domains: Iso_dh (PF00180)

Reactions
reaction R00267 (experimental data)
reaction R00268 (experimental data)
reaction R01899 (experimental data)

Pathways
2-Oxocarboxylic acid metabolism (map01210); Citrate cycle (TCA cycle) (map00020); Glutaminolysis and Cancer (SMP02298); Glutathione metabolism (map00480); Peroxisome (map04146); The oncogenic action of 2-hydroxyglutarate (SMP02291); The oncogenic action of D-2-hydroxyglutarate in  Hydroxygluaricaciduria (SMP02359); The Oncogenic Action of Fumarate (SMP02295); The oncogenic action of L-2-hydroxyglutarate in  Hydroxygluaricaciduria (SMP02358); The Oncogenic Action of Succinate (SMP02292)

Associated metabolites
Magnesium; Manganese; NADP; NADPH; Isocitric acid; Oxoglutaric acid; Carbon dioxide; Oxalosuccinic acid; Hydrogen Ion

Gene Ontology
Biological process: 2-oxoglutarate metabolic process; tricarboxylic acid cycle; isocitrate metabolic process; carbohydrate metabolic process; glyoxylate cycle
Cellular component: mitochondrial inner membrane; mitochondrial matrix
Function: ion binding; cation binding; metal ion binding; binding; nucleotide binding; catalytic activity; magnesium ion binding; oxidoreductase activity; nad or nadh binding; oxidoreductase activity, acting on ch-oh group of donors; oxidoreductase activity, acting on the ch-oh group of donors, nad or nadp as acceptor; isocitrate dehydrogenase activity; isocitrate dehydrogenase (nadp+) activity
Molecular function: NAD binding; magnesium ion binding; isocitrate dehydrogenase (NADP+) activity
Process: metabolic process; cellular metabolic process; organic acid metabolic process; oxoacid metabolic process; carboxylic acid metabolic process; oxidation reduction; isocitrate metabolic process

References
PMID 14702039, PMID 15489334, PMID 19608861